Organism: Homo sapiens
Source: Almen2009, classes

Members (3):
- SLC41A1, SLC41A2, SLC41A3

Category: Other;SLC;SLC41